A glycan

## Properties
* Mass: 1041
* Composition: (Gal)2 (GlcNAc)2 (LFuc)2

## Classification
* Glycan epitopes [br08111.html]

This glycan is (Gal)2 (GlcNAc)2 (LFuc)2.
KEGG glycan G03096

## Cross-references
* CCSD
* GlyTouCan: G34732YA
* JCGGDB: JCGG-STR009951
